EC 6.4.1.2: acetyl-CoA carboxylase (BRENDA) (part 14 of 18)
Reaction: ATP + acetyl-CoA + HCO3- = ADP + phosphate + malonyl-CoA

Expression:
- up-regulated (accumulation of BCCP1 is 5ffold higher than that of BCCP2 in developing siliques); Arabidopsis thaliana [Li 2011]
- up-regulated (high glucose concentration induces the enzyme); Homo sapiens [Chen 2009]
- up-regulated (human cytomegalovirus infection activates ACC1 expression about 3fold 72 h post infection, increasing the abundance of both ACC1 mRNA and protein. Viral gene expression but not viral DANN replication is necessary for human cytomegalovirus-mediated induction of ACC1 levels); Homo sapiens [Spencer 2011]

Localisation:
- subcellular location of isozymes, overview; Gallus gallus, Ovis aries, Rattus norvegicus, Mus musculus [Barber 2005]
- amyloplast (gene accD encoding the beta-subunit is located in the plastid); Solanum tuberosum [Lee 2004]
- apicoplast; Toxoplasma gondii [Tong 2005]
- chloroplast; Triticum aestivum, Hordeum vulgare, Petroselinum crispum, Spinacia oleracea, Arabidopsis thaliana, Glycine max, Oryza sativa [Nielsen 1981, Alberts 1972, Mohan 1980, Choi 1995, Plank 2001, Tong 2005, Bourrellier 2010]
- chloroplast (2 isoforms: non-mesophyll chloroplast form and mesophyll chloroplast form); Zea mays [Herbert 1994]
- chloroplast (gene accD encoding the beta-subunit is located in the plastid); Solanum tuberosum [Lee 2004]
- chloroplast (lamellae); Persea americana [Mohan 1980]
- chloroplast (major isoform); Zea mays, Alopecurus myosuroides, Festuca rubra [Price 2003]
- chloroplast (plastidic isozyme, associated with the chloroplast envelope); Triticum aestivum [Sasaki 2004]
- chloroplast (stroma); Arabidopsis thaliana [Ke 1997]
- chloroplast envelope (plastidic isozyme, associated with the chloroplast envelope); Pisum sativum, Nicotiana tabacum, Arabidopsis thaliana, Brassica napus, Oryza sativa [Sasaki 2004]
- cytoplasm; Trypanosoma brucei [Vigueira 2011]
- cytoplasm (Acc1p); Saccharomyces cerevisiae [Hoja 2004]
- cytoplasm (isoform ACC2); Toxoplasma gondii [Zuther 1999]
- cytoplasm (minor isoform); Zea mays, Alopecurus myosuroides, Festuca rubra [Price 2003]
- cytosol; Euglena gracilis, Arabidopsis sp., Caenorhabditis elegans, Hordeum vulgare, Arabidopsis thaliana, Oryza sativa, Homo sapiens, Amphidinium carterae [Watanabe 1988, Roesler 1994, Barber 2005, Tong 2005, Baud 2004, Tong 2006, Chonan 2011, Bourrellier 2010, Haq 2017]
- cytosol (cytosolic isozyme); Triticum aestivum, Pisum sativum, Nicotiana tabacum, Arabidopsis thaliana, Brassica napus, Oryza sativa [Sasaki 2004]
- cytosol (isozyme ACC1); Caenorhabditis briggsae [Barber 2005]
- cytosol (isozyme Acc1p); Saccharomyces cerevisiae [Barber 2005]
- cytosol (short enzyme form); Drosophila melanogaster [Barber 2005]
- cytosol (the enzyme is anchored to the outer membrane of the mitochondrion); Homo sapiens [Tong 2005]
- etioplast; Hordeum vulgare [Focke 2003]
- membrane; Homo sapiens [Tong 2006]
- membrane (of granular cytoplasmic reticulum); Rattus norvegicus [Alberts 1972]
- microsome; Glycine max, Ricinus communis, Petroselinum crispum, Hordeum vulgare, Rattus norvegicus, Homo sapiens [Charles 1986b, Finlayson 1983, Egin-Bühler 1983, Nielsen 1981, Hardie 1981, Ahmad 1981, Tanabe 1981, Ahmad 1978, Miller 1975, Alberts 1972, Chonan 2009, Chen 2009, Chonan 2010]
- mitochondrion; Hordeum vulgare, Oryza sativa, Homo sapiens, Bos taurus, Mus musculus [Tong 2005, Tong 2006, Wright 2006, Hwang 2014, Monteuuis 2017]
- mitochondrion (3fold higher activity than in etioplasts); Hordeum vulgare [Focke 2003]
- mitochondrion (Hfa1p is a mitochondrion-specific enzyme and contains a canonical mitochondrial targeting sequence with a matrix protease cleavage site); Saccharomyces cerevisiae [Hoja 2004]
- mitochondrion (long enzyme form); Drosophila melanogaster [Barber 2005]
- mitochondrion (mitochondrion-specific isozyme ACC2); Caenorhabditis briggsae [Barber 2005]
- mitochondrion (mitochondrion-specific isozyme Hfa1p); Saccharomyces cerevisiae [Barber 2005]
- plastid; Persea americana, Arabidopsis thaliana, Pisum sativum, Nicotiana tabacum, Medicago sativa, Zea mays, Glycine max, Lolium rigidum [Mohan 1980, Choi 1997, Shorrosh 1995, Ke 1997, Kozaki 1999, Price 2003, Reverdatto 1999, Zhang 2006, Yu 2007, Li 2011, Bourrellier 2010]
- plastid (isoform ACC1); Toxoplasma gondii [Zuther 1999]
- plastid (presence of a chloroplast transit peptide); Amphidinium carterae [Haq 2017]
- plastid membrane; Ricinus communis [Finlayson 1983]

Source tissue:
- ACC1 and ACC2 tissue expression pattern, overview; Rattus norvegicus [Ronnebaum 2008]
- ACC1 is found primarily in lipogenic tissues such as the liver and adipose tissue whereas ACC2 is the predominate form found in oxidative tissues, skeletal muscle and heart; Homo sapiens, Rattus norvegicus [Corbett 2010]
- accD is expressed in all tissues; Solanum tuberosum [Lee 2004]
- differential distribution of acetyl-CoA carboxylase isoforms in mammalian tissues; Mammalia [Brownsey 1997]
- tissue-specific expression of isozymes; Ovis aries, Homo sapiens, Rattus norvegicus, Mus musculus [Barber 2005]
- A-549 cell; Homo sapiens [Scaglia 2009]
- adipocyte; Mus musculus [Oh 2005]
- adipose tissue; Bos taurus, Ovis aries, Mus musculus, Homo sapiens, Rattus norvegicus [Alberts 1972, Barber 1995, Barber 2005, Oh 2005, Brownsey 2006, Tong 2006, Swierczynski 2008, Corbett 2010]
- adipose tissue (epididymal); Rattus norvegicus [Alberts 1972]
- adipose tissue (isozyme Acc1); Homo sapiens, Mus musculus, Rattus norvegicus [Barber 2005, Tong 2005]
- adipose tissue (white and brown); Mammalia [Brownsey 1997]
- blood; Homo sapiens [Vlasova 2005]
- brain; Ovis aries, Mus musculus, Rattus norvegicus [Barber 2005, Tong 2005, Gybina 2008]
- brain (embryo); Gallus gallus [Thampy 1991]
- breast cancer cell; Homo sapiens [Chajes 2006, Brunet 2008]
- brown adipose tissue (isozyme Acc2); Rattus norvegicus [Barber 2005]
- cell suspension culture; Petroselinum crispum, Medicago sativa [Egin-Buhler 1980, Shorrosh 1994]
- cell suspension culture (irradiated); Petroselinum crispum [Egin-Bühler 1983]
- cerebellum (ACC is inhibited in Cu-deficient cerebella); Rattus norvegicus [Gybina 2008]
- embryo; Pisum sativum, Arabidopsis thaliana [Bettey 1992, Baud 2004, Li 2011]
- embryo (brain); Gallus gallus [Thampy 1991]
- endosperm; Arabidopsis thaliana [Li 2011]
- endothelial cell (ACC1 is the predominant isoform in human umbilical vein endothelial cells as well as in human microvascular endothelial cells); Homo sapiens [Glatzel 2018]
- epididymis (fat pads); Mus musculus [Oh 2005]
- fat pad (epididymal); Rattus norvegicus [Moule 1992]
- fat pad (epididymis); Mus musculus [Oh 2005]
- fibroblast; Homo sapiens [Spencer 2011]
- flower; Arabidopsis thaliana [Li 2011]
- gastrocnemius; Rattus norvegicus [Ronnebaum 2008]
- HaCaT cell; Homo sapiens [Cao 2008]
- heart; Rattus norvegicus, Ovis aries, Homo sapiens [Thampy 1989, Barber 2005, Brownsey 2006, Tong 2006, Corbett 2010]
- heart (isozyme Acc2); Homo sapiens, Mus musculus, Rattus norvegicus [Barber 2005, Tong 2005]
- Hep-G2 cell; Homo sapiens [Chonan 2009, Chen 2009]
- hypothalamus; Rattus norvegicus [Cesquini 2008]
- hypothalamus (ACC and other lipogenic enzymes are present n the hypothalamus, the human tissue shows 2-3fold lower actiivity compared to the rat tissue); Homo sapiens [Swierczynski 2008]
- keratinocyte; Homo sapiens [Cao 2008]
- leaf; Hordeum vulgare, Zea mays, Lolium multiflorum, Arabidopsis sp., Solanum tuberosum, Lolium rigidum, Alopecurus myosuroides, Arabidopsis thaliana [Hellyer 1986, Nikolau 1984, Egli 1993, Evenson 1994, Herbert 1996, Motel 1993, Roesler 1994, Lee 2004, Zhang 2006, Delye 2008, Bourrellier 2010]
- leaf (2 isoforms: non-mesophyll chloroplast form and mesophyll chloroplast form); Zea mays [Herbert 1994]
- leaf (young); Setaria viridis, Eleusine indica [Shukla 2004]
- leukocyte; Homo sapiens [Vlasova 2005]
- liver; Rattus norvegicus, Pigeon, Homo sapiens, Gallus gallus, Mus musculus [Thampy 1988, Abdel-Halim 1982, Tanabe 1981, Inoue 1975, Alberts 1972, Thampy 1989, Rose-Kahn 1990, Trumble 1995, Abu-Elheiga 1997, Barber 2005, Freiberg 2004, Brownsey 2006, Tong 2006, Ronnebaum 2008, Cesquini 2008, Swierczynski 2008, Chonan 2009, Corbett 2010, Schreurs 2009, Chen 2009, Chonan 2010, Chonan 2011, Bengtsson 2011, Keil 2010]
- liver (isozyme Acc1); Homo sapiens, Mus musculus, Rattus norvegicus [Barber 2005, Tong 2005]
- lung; Ovis aries [Barber 2005]
- lymphocyte (circulating, of nondiabetic and type 2 diabetic individuals, female and male); Homo sapiens [Baez-Saldana 2004]
- mammary gland; Rattus norvegicus, Oryctolagus cuniculus, Ovis aries, Mus musculus, Homo sapiens, Bos taurus [Hardie 1981, Ahmad 1981, Ahmad 1978, Miller 1975, Alberts 1972, Barber 2005, Brownsey 2006, Wright 2006]
- mammary gland (lactating); Oryctolagus cuniculus, Mammalia [Hardie 1978, Brownsey 1997]
- mammary gland (lactating, isozyme Acc1); Homo sapiens, Mus musculus, Rattus norvegicus [Barber 2005, Tong 2005]
- MCF-7 cell; Homo sapiens [Chajes 2006, Scaglia 2009]
- MDA-MB-231 cell; Homo sapiens [Chajes 2006, Scaglia 2009]
- mesocarp; Persea americana [Mohan 1980]
- MRC-5 cell; Homo sapiens [Spencer 2011]
- muscle; Ovis aries, Rattus norvegicus [Barber 2005, Cheng 2007]
- muscle (hindlimb); Rattus norvegicus [Trumble 1995]
- NCI-H1299 cell; Homo sapiens [Scaglia 2009]
- NCI-H460 cell; Homo sapiens [Scaglia 2009]
- pancreatic beta cell; Rattus norvegicus [Ronnebaum 2008]
- pancreatic islet; Mus musculus, Rattus norvegicus [Chen 2007, Ronnebaum 2008]
- plant; Dinebra chinensis [Pornprom 2006]
- root; Arabidopsis sp., Solanum tuberosum [Roesler 1994, Lee 2004]
- seed; Triticum aestivum, Brassica napus, Ricinus communis, Pisum sativum, Arabidopsis thaliana, Alopecurus myosuroides [Hellyer 1986, Slabas 1985, Dehaye 1994, Klaus 2004, Delye 2008, Li 2011]
- seed (2 lines of seeds: 9686 and Wayne); Glycine max [Charles 1986a, Charles 1986b]
- seed (endosperm); Ricinus communis [Finlayson 1983]
- seed (maximal activity in seed line 9686 is around 40 days after flowering, maximal activity in seed line Wayne is around 30 days after flowering); Glycine max [Charles 1986b]
- seedling; Pisum sativum, Arabidopsis thaliana, Alopecurus myosuroides [Sasaki 2004, Baud 2004, Delye 2008, Delye 2010, Li 2011]
- shoot; Lolium rigidum [Yu 2007]
- silique; Arabidopsis sp., Arabidopsis thaliana [Roesler 1994, Li 2011]
- skeletal muscle; Rattus norvegicus, Homo sapiens [Brownsey 2006, Tong 2006, Corbett 2010]
- skeletal muscle (isozyme Acc2); Homo sapiens, Mus musculus, Rattus norvegicus [Barber 2005, Tong 2005]
- skin; Homo sapiens [Cao 2008]
- spleen; Ovis aries [Barber 2005]
- stem; Solanum tuberosum [Lee 2004]
- tuber; Solanum tuberosum [Lee 2004, Klaus 2004]
- uropygial gland; Anser anser [Rainwater 1982]
- WS-1 cell; Homo sapiens [Scaglia 2009]
- WSS-1 cell; Homo sapiens [Scaglia 2009]

References:
[Thampy 1988] Thampy, K.G.; Wakil, S.J. Regulation of acetyl-coenzyme A carboxylase. I. Purification and properties of two forms of acetyl-coenzyme A carboxylase from rat liver (1988), J. Biol. Chem., 263, 6447-6453.
[Hellyer 1986] Hellyer, A.; Bambridge, H.E.; Slabas, A.R. Plant acetyl-CoA carboxylase (1986), Biochem. Soc. Trans., 14, 565-568.
[Charles 1986a] Charles, D.J.; Cherry, J.H. Purification and characterization of acetyl-CoA carboxylase from developing soybean seeds (1986), Phytochemistry, 25, 1067-1071.
[Charles 1986b] Charles, D.J.; Hasegawa, P.M.; Cherry, J.H. Characterization of acetyl-CoA carboxylase in the seed of two soybean genotypes (1986), Phytochemistry, 25, 55-59.
[Slabas 1985] Slabas, A.R.; Hellyer, A. Rapid purification of a high molecular weight subunit polypeptide form of rape seed acetyl CoA carboxylase (1985), Plant Sci., 39, 177-182.
[Nikolau 1984] Nikolau, B.J.; Hawke, J.C. Purification and characterization of maize leaf acetyl-coenzyme A carboxylase (1984), Arch. Biochem. Biophys., 228, 86-96.
[Finlayson 1983] Finlayson, S.A.; Dennis, D.T. Acetyl-coenzyme A carboxylase from the developing endosperm of Ricinus communis. I. Isolation and characterization (1983), Arch. Biochem. Biophys., 225, 576-585.
[Egin-Bühler 1983] Egin-Bühler, B.; Ebel, J. Improved purification and further characterization of acetyl-CoA carboxylase from cultured cells of parsley (Petroselinum hortense) (1983), Eur. J. Biochem., 133, 335-339.
[Abdel-Halim 1982] Abdel-Halim, M.N.; Yousufzai, S.Y.K. Inhibition of acetyl-CoA carboxylase by a high molecular weight protein in rat liver (1982), Z. Naturforsch. C, 37, 308-313.
[Rainwater 1982] Rainwater, D.L.; Kolattukudy, P.E. Purification and characterization of acyl-CoA carboxylase from the goose uropygial gland which produces multimethyl-branched acids and evidence for its identity with avian acetyl-CoA carboxylase (1982), Arch. Biochem. Biophys., 213, 372-383.
[Nielsen 1981] Nielsen, N.C. Acetyl-CoA carboxylase from chloroplasts and cytosol of higher plants. EC 6.4.1.2 Acetyl-CoA:carbon-dioxide ligase (ADP-forming) (1981), Methods Enzymol., 71, 44-55.
[Hardie 1981] Hardie, D.G.; Guy, P.S.; Cohen, P. Acetyl-CoA carboxylase and fatty acid synthase from lactating rabbit and rat mammary gland (1981), Methods Enzymol., 71, 26-33.
[Ahmad 1981] Ahmad, F.; Ahmad, P.M. Acetyl-CoA carboxylase from rat mammary gland (including an additional step yielding fatty acid synthase) (1981), Methods Enzymol., 71, 16-26.
[Tanabe 1981] Tanabe, T.; Nakanishi, S.; Hashimoto, T.; Ogiwara, H.; Nikawa, J.I.; Numa, S. Acetyl-CoA carboxylase from rat liver. EC 6.4.1.2 Acetyl-CoA:carbon-dioxide ligase (ADP-forming) (1981), Methods Enzymol., 71, 5-16.
[Egin-Buhler 1980] Egin-Buhler, B.; Loyal, R.; Ebel, J. Comparison of acetyl-CoA carboxylases from parsley cell cultures and wheat germ (1980), Arch. Biochem. Biophys., 203, 90-100.
[Hardie 1978] Hardie, D.G.; Cohen, P. Purification and physicochemical properties of fatty acid synthetase and acetyl-CoA carboxylase from lactating rabbit mammary gland (1978), Eur. J. Biochem., 92, 25-34.
[Ahmad 1978] Ahmad, F.; Ahmad, P.M.; Pieretti, L.; Watters, G.T. Purification and subunit structure of rat mammary gland acetyl coenzyme A carboxylase (1978), J. Biol. Chem., 253, 1733-1737.
[Miller 1975] Miller, A.L.; Levy, H.R. Acetyl-CoA carboxylase from rat mammary gland (1975), Methods Enzymol., 35B, 11-17.
[Inoue 1975] Inoue, H.; Lowenstein, J.M. Acetyl coenzyme A carboxylase from rat liver (1975), Methods Enzymol., 35B, 3-11.
[Alberts 1972] Alberts, A.W.; Vagelos, P. R. Acyl-CoA carboxylase (1972), The Enzymes, 3rd Ed. (Boyer, P. D. , ed. ), 6, 37-82.
[Mohan 1980] Mohan, S.B.; Kekwick, R.G.O. Acetyl-coenzyme A carboxylase from avocado (Persea americana) plastids and spinach (Spinacia oleracea) chloroplasts (1980), Biochem. J., 187, 667-676.
[Choi 1997] Choi, J.K.; Ke, J.; McKean, A.L.; Weaver, L.M.; Wen, T.N.; Sun, J.; Diez, T.; Yu, F.; Guan, X.; Wurtele, E.S.; Nikolau, B.J. Molecular biology of biotin-containing enzymes required in lipid metabolism (1997), Physiol. Biochem. Mol. Biol. Plant Lipids (Proc. Int. Symp. Plant Lipids), 12, 363-367.
[Egli 1993] Egli, M.A.; Gegenbach, B.G.; Gronwald, J.W.; Somers, D.A.; Wyse, D.L. Characterization of maize acetyl-coenzyme A carboxylase (1993), Plant Physiol., 101, 499-506.
[Bettey 1992] Bettey, M.; Ireland, R.J.; Smith, A.M. Purification and characterization of acetyl CoA carboxylase from developing pea embryos (1992), J. Plant Physiol., 140, 513-520.
[Evenson 1994] Evenson, K.J.; Gronwald, J.W.; Wyse, D.L. Purification and characterization of acetyl-coenzyme A carboxylase from diclofop-resistant and -susceptible Lolium multiflorum (1994), Plant Physiol., 105, 671-680.
[Thampy 1989] Thampy, K.G. Formation of malonyl coenzyme A in rat heart. Identification and purification of an isozyme of A carboxylase from rat heart (1989), J. Biol. Chem., 264, 17631-17634.
[Shorrosh 1994] Shorrosh, B.S.; Dixon, R.A.; Ohlrogge, J.B. Molecular cloning, characterization, and elicitation of acetyl-CoA carboxylase from alfalfa (1994), Proc. Natl. Acad. Sci. USA, 91, 4323-4327.
[Thampy 1991] Thampy, K.G.; Koshy, A.G. Purification, characterization, and ontogeny of acetyl-CoA carboxylase isozyme of chick embryo brain (1991), J. Lipid Res., 32, 1667-1673.
[Watanabe 1988] Watanabe, F.; Nakano, Y.; Kitaoka, S. Subcellular location and some properties of propionyl-coenzyme A carboxylase in Euglena gracilis Z. (1988), Comp. Biochem. Physiol. B, 89, 565-568.
[Brownsey 1997] Brownsey, R.W.; Zhande, R.; Boone, A.N. Isoforms of acetyl-CoA carboxylase: structures, regulatory properties and metabolic functions (1997), Biochem. Soc. Trans., 25, 1232-1238.
[Moule 1992] Moule, S.K.; Edgell, N.J.; Borthwick, A.C.; Denton, R.M. Coenzyme A is a potent inhibitor of acetyl-CoA carboxylase from rat epididymal fat-pads (1992), Biochem. J., 283, 35-38.
[Herbert 1996] Herbert, D.; Price, L.J.; Alban, C.; Dehaye, L.; Job, D.; Cole, D.J.; Pallett, K.E.; Harwood, J.L. Kinetic studies on two isoforms of acetyl-CoA carboxylase from maize leaves (1996), Biochem. J., 318, 997-1006.
[Rose-Kahn 1990] Rose-Kahn, G.; Bar-Tana, J. Inhibition of rat liver acetyl-CoA carboxylase by beta, beta -tetramethyl-substituted hexadecanedioic acid (MEDICA 16) (1990), Biochim. Biophys. Acta, 1042, 259-264.
[Motel 1993] Motel, A.; Gunther, S.; Clauss, M.; Kobek, K.; Focke, M.; Lichtenthaler, H.K. Studies on the inhibition of biotin-containing carboxylases by acetyl-CoA carboxylase inhibitors (1993), Z. Naturforsch. C, 48, 294-300.
[Trumble 1995] Trumble, G.E.; Smith, M.A.; Winder, W.W. Purification and characterization of rat skeletal muscle acetyl-CoA carboxylase (1995), Eur. J. Biochem., 231, 192-198.
[Dehaye 1994] Dehaye, L.; Alban, C.; Job, C.; Douce, R.; Job, D. Kinetics of the two forms of acetyl-CoA carboxylase from Pisum sativum. Correlation of the substrate specificity of the enzymes and sensitivity towards aryloxyphenoxypropionate herbicides (1994), Eur. J. Biochem., 225, 1113-1123.
[Shorrosh 1995] Shorrosh, B.S.; Roesler, K.R.; Shintani, D.; van de Loo, F.J.; Ohlrogge, J.B. Structural analysis, plastid localization, and expression of the biotin carboxylase subunit of acetyl-coenzyme A carboxylase from tobacco (1995), Plant Physiol., 108, 805-812.
[Roesler 1994] Roesler, K.R.; Shorrosh, B.S.; Ohlrogge, J.B. Structure and expression of an Arabidopsis acetyl-coenzyme A carboxylase gene (1994), Plant Physiol., 105, 611-617.
[Abu-Elheiga 1997] Abu-Elheiga, L.; Almarza-Ortega, D.B.; Baldini, A.; Wakil, S.J. Human acetyl-CoA carboxylase 2. Molecular cloning, characterization, chromosomal mapping, and evidence for two isoforms (1997), J. Biol. Chem., 272, 10669-10677.
[Ke 1997] Ke, J.; Choi, J.K.; Smith, M.; Horner, H.T.; Nikolau, B.J.; Wurtele, E.S. Structure of the CAC1 gene and in situ characterization of its expression. The Arabidopsis thaliana gene coding for the biotin-containing subunit of the plastidic acetyl-coenzyme A carboxylase (1997), Plant Physiol., 113, 357-365.
[Choi 1995] Choi, J.K.; Yu, F.; Wurtele, E.S.; Nikolau, B.J. Molecular cloning and characterization of the cDNA coding for the biotin-containing subunit of the chloroplastic acetyl-coenzyme A carboxylase (1995), Plant Physiol., 109, 619-625.
[Barber 1995] Barber, M.C.; Travers, M.T. Cloning and characterisation of multiple acetyl-CoA carboxylase transcripts in ovine adipose tissue (1995), Gene, 154, 271-275.
[Herbert 1994] Herbert, D.; Alban, C.; Cole, D.J.; Pallett, K.E.; Harwood, J.L. Characteristics of two forms of acetyl-CoA carboxylase from maize leaves (1994), Biochem. Soc. Trans., 22, 261S.
[Kozaki 1999] Kozaki, A.; Sasaki, Y. Light-dependent changes in redox status of the plastidic acetyl-CoA carboxylase and its regulatory component (1999), Biochem. J., 339, 541-546.
[Price 2003] Price, L.J.; Herbert, D.; Moss, S.R.; Cole, D.J.; Harwood, J.L. Graminicide insensitivity correlates with herbicide-binding co-operativity on acetyl-CoA carboxylase isoforms (2003), Biochem. J., 375, 415-423.
[Plank 2001] Plank, D.W.; Gengenbach, B.G.; Gronwald, J.W. Effect of iron on activity of soybean multi-subunit acetyl-coenzyme A carboxylase (2001), Physiol. Plant., 112, 183-194.
[Reverdatto 1999] Reverdatto, S.; Beilinson, V.; Nielsen, N.C. A multisubunit acetyl coenzyme A carboxylase from soybean (1999), Plant Physiol., 119, 961-978.
[Focke 2003] Focke, M.; Gieringer, E.; Schwan, S.; Jaensch, L.; Binder, S.; Braun, H.P. Fatty acid biosynthesis in mitochondria of grasses: Malonyl-coenzyme A is generated by a mitochondrial-localized acetyl-coenzyme A carboxylase (2003), Plant Physiol., 133, 875-884.
[Zuther 1999] Zuther, E.; Johnson, J.J.; Haselkorn, R.; McLeod, R.; Gornicki, P. Growth of Toxoplasma gondii is inhibited by aryloxyphenoxypropionate herbicides targeting acetyl-CoA carboxylase (1999), Proc. Natl. Acad. Sci. USA, 96, 13387-13392.
[Baez-Saldana 2004] Baez-Saldana, A.; Zendejas-Ruiz, I.; Revilla-Monsalve, C.; Islas-Andrade, S.; Cardenas, A.; Rojas-Ochoa, A.; Vilches, A.; Fernandez-Mejia, C. Effects of biotin on pyruvate carboxylase, acetyl-CoA carboxylase, propionyl-CoA carboxylase, and markers for glucose and lipid homeostasis in type 2 diabetic patients and nondiabetic subjects (2004), Am. J. Clin. Nutr., 79, 238-243.
[Vlasova 2005] Vlasova, T.I.; Stratton, S.L.; Wells, A.M.; Mock, N.I.; Mock, D.M. Biotin deficiency reduces expression of SLC19A3, a potential biotin transporter, in leukocytes from human blood (2005), J. Nutr., 135, 42-47.
[Barber 2005] Barber, M.C.; Price, N.T.; Travers, M.T. Structure and regulation of acetyl-CoA carboxylase genes of metazoa (2005), Biochim. Biophys. Acta, 1733, 1-28.
[Sasaki 2004] Sasaki, Y.; Nagano, Y. Plant acetyl-CoA carboxylase: structure, biosynthesis, regulation, and gene manipulation for plant breeding (2004), Biosci. Biotechnol. Biochem., 68, 1175-1184.
[Tong 2005] Tong, L. Acetyl-coenzyme A carboxylase: crucial metabolic enzyme and attractive target for drug discovery (2005), Cell. Mol. Life Sci., 62, 1784-1803.
[Baud 2004] Baud, S.; Bellec, Y.; Miquel, M.; Bellini, C.; Caboche, M.; Lepiniec, L.; Faure, J.D.; Rochat, C. Gurke and pasticcino3 mutants affected in embryo development are impaired in acetyl-CoA carboxylase (2004), EMBO Rep., 5, 515-520.
[Shukla 2004] Shukla, A.; Nycholat, C.; Subramanian, M.V.; Anderson, R.J.; Devine, M.D. Use of resistant ACCase mutants to screen for novel inhibitors against resistant and susceptible forms of ACCase from grass weeds (2004), J. Agric. Food Chem., 52, 5144-5150.
[Hoja 2004] Hoja, U.; Marthol, S.; Hofmann, J.; Stegner, S.; Schulz, R.; Meier, S.; Greiner, E.; Schweizer, E. HFA1 encoding an organelle-specific acetyl-CoA carboxylase controls mitochondrial fatty acid synthesis in Saccharomyces cerevisiae (2004), J. Biol. Chem., 279, 21779-21786.
[Freiberg 2004] Freiberg, C.; Brunner, N.A.; Schiffer, G.; Lampe, T.; Pohlmann, J.; Brands, M.; Raabe, M.; Habich, D.; Ziegelbauer, K. Identification and characterization of the first class of potent bacterial acetyl-CoA carboxylase inhibitors with antibacterial activity (2004), J. Biol. Chem., 279, 26066-26073.
[Lee 2004] Lee, S.S.; Jeong, W.J.; Bae, J.M.; Bang, J.W.; Liu, J.R.; Harn, C.H. Characterization of the plastid-encoded carboxyltransferase subunit (accD) gene of potato (2004), Mol. Cells, 17, 422-429.
[Klaus 2004] Klaus, D.; Ohlrogge, J.B.; Neuhaus, H.E.; Dormann, P. Increased fatty acid production in potato by engineering of acetyl-CoA carboxylase (2004), Planta, 219, 389-396.
[Oh 2005] Oh, W.; Abu-Elheiga, L.; Kordari, P.; Gu, Z.; Shaikenov, T.; Chirala, S.S.; Wakil, S.J. Glucose and fat metabolism in adipose tissue of acetyl-CoA carboxylase 2 knockout mice (2005), Proc. Natl. Acad. Sci. USA, 102, 1384-1389.
[Chen 2007] Chen, J.; Jeppesen, P.B.; Nordentoft, I.; Hermansen, K. Stevioside improves pancreatic beta-cell function during glucotoxicity via regulation of acetyl-CoA carboxylase (2007), Am. J. Physiol. Endocrinol. Metab., 292, E1906-E1916.
[Brownsey 2006] Brownsey, R.W.; Boone, A.N.; Elliott, J.E.; Kulpa, J.E.; Lee, W.M. Regulation of acetyl-CoA carboxylase (2006), Biochem. Soc. Trans., 34, 223-227.
[Chajes 2006] Chajes, V.; Cambot, M.; Moreau, K.; Lenoir, G.M.; Joulin, V. Acetyl-CoA carboxylase alpha is essential to breast cancer cell survival (2006), Cancer Res., 66, 5287-5294.
[Tong 2006] Tong, L.; Harwood, H.J. Acetyl-coenzyme A carboxylases: versatile targets for drug discovery (2006), J. Cell. Biochem., 99, 1476-1488.
[Wright 2006] Wright, T.C.; Cant, J.P.; Brenna, J.T.; McBride, B.W. Acetyl CoA carboxylase shares control of fatty acid synthesis with fatty acid synthase in bovine mammary homogenate (2006), J. Dairy Sci., 89, 2552-2558.
[Brunet 2008] Brunet, J.; Vazquez-Martin, A.; Colomer, R.; Grana-Suarez, B.; Martin-Castillo, B.; Menendez, J.A. BRCA1 and acetyl-CoA carboxylase: The metabolic syndrome of breast cancer (2008), Mol. Carcinog., 47, 157-163.
[Zhang 2006] Zhang, X.Q.; Powles, S.B. Six amino acid substitutions in the carboxyl-transferase domain of the plastidic acetyl-CoA carboxylase gene are linked with resistance to herbicides in a Lolium rigidum population (2006), New Phytol., 172, 636-645.
[Pornprom 2006] Pornprom, T.; Mahatamnuchoke, P.; Usui, K. The role of altered acetyl-CoA carboxylase in conferring resistance to fenoxaprop-P-ethyl in Chinese sprangletop (Leptochloa chinensis (L.) Nees) (2006), Pest Manag. Sci., 62, 1109-1115.
[Yu 2007] Yu, Q.; Collavo, A.; Zheng, M.Q.; Owen, M.; Sattin, M.; Powles, S.B. Diversity of acetyl-coenzyme A carboxylase mutations in resistant Lolium populations: evaluation using clethodim (2007), Plant Physiol., 145, 547-558.
[Cheng 2007] Cheng, D.; Chu, C.H.; Chen, L.; Feder, J.N.; Mintier, G.A.; Wu, Y.; Cook, J.W.; Harpel, M.R.; Locke, G.A.; An, Y.; Tamura, J.K. Expression, purification, and characterization of human and rat acetyl coenzyme A carboxylase (ACC) isozymes (2007), Protein Expr. Purif., 51, 11-21.
[Gybina 2008] Gybina, A.A.; Prohaska, J.R. Copper deficiency results in AMP-activated protein kinase activation and acetyl-CoA carboxylase phosphorylation in rat cerebellum (2008), Brain Res., 1204, 69-76.
[Ronnebaum 2008] Ronnebaum, S.M.; Joseph, J.W.; Ilkayeva, O.; Burgess, S.C.; Lu, D.; Becker, T.C.; Sherry, A.D.; Newgard, C.B. Chronic suppression of acetyl-CoA carboxylase 1 in beta-cells impairs insulin secretion via inhibition of glucose rather than lipid metabolism (2008), J. Biol. Chem., 283, 14248-14256.
[Cao 2008] Cao, C.; Lu, S.; Kivlin, R.; Wallin, B.; Card, E.; Bagdasarian, A.; Tamakloe, T.; Chu, W.M.; Guan, K.L.; Wan, Y. AMP-activated protein kinase contributes to UV- and H2O2-induced apoptosis in human skin keratinocytes (2008), J. Biol. Chem., 283, 28897-28908.
[Cesquini 2008] Cesquini, M.; Stoppa, G.R.; Prada, P.O.; Torsoni, A.S.; Romanatto, T.; Souza, A.; Saad, M.J.; Velloso, L.A.; Torsoni, M.A. Citrate diminishes hypothalamic acetyl-CoA carboxylase phosphorylation and modulates satiety signals and hepatic mechanisms involved in glucose homeostasis in rats (2008), Life Sci., 82, 1262-1271.
[Swierczynski 2008] Swierczynski, J.; Goyke, E.; Korczynska, J.; Jankowski, Z. Acetyl-CoA carboxylase and fatty acid synthase activities in human hypothalamus (2008), Neurosci. Lett., 444, 209-211.
[Delye 2008] Delye, C.; Matejicek, A.; Michel, S. Cross-resistance patterns to ACCase-inhibiting herbicides conferred by mutant ACCase isoforms in Alopecurus myosuroides Huds. (black-grass), re-examined at the recommended herbicide field rate (2008), Pest Manag. Sci., 64, 1179-1186.
[Chonan 2009] Chonan, T.; Oi, T.; Yamamoto, D.; Yashiro, M.; Wakasugi, D.; Tanaka, H.; Ohoka-Sugita, A.; Io, F.; Koretsune, H.; Hiratate, A. (4-Piperidinyl)-piperazine: a new platform for acetyl-CoA carboxylase inhibitors (2009), Bioorg. Med. Chem. Lett., 19, 6645-6648.
[Corbett 2010] Corbett, J.W.; Freeman-Cook, K.D.; Elliott, R.; Vajdos, F.; Rajamohan, F.; Kohls, D.; Marr, E.; Zhang, H.; Tong, L.; Tu, M.; Murdande, S.; Doran, S.D.; Houser, J.A.; Song, W.; Jones, C.J.; Coffey, S.B.; Buzon, L.; Minich, M.L.; Dirico, K.J.; Tapley, S.; McPherson, R.K.; Sugarman, E.; Harwood, H.J.; Esler, W. Discovery of small molecule isozyme non-specific inhibitors of mammalian acetyl-CoA carboxylase 1 and 2 (2010), Bioorg. Med. Chem. Lett., 20, 2383-2388.
[Schreurs 2009] Schreurs, M.; van Dijk, T.H.; Gerding, A.; Havinga, R.; Reijngoud, D.J.; Kuipers, F. Soraphen, an inhibitor of the acetyl-CoA carboxylase system, improves peripheral insulin sensitivity in mice fed a high-fat diet (2009), Diabetes Obes. Metab., 11, 987-991.
[Chen 2009] Chen, C.H.; Chang, M.Y.; Lin, Y.S.; Lin, D.G.; Chen, S.W.; Chao, P.M. A herbal extract with acetyl-coenzyme A carboxylase inhibitory activity and its potential for treating metabolic syndrome (2009), Metab. Clin. Exp., 58, 1297-1305.
[Delye 2010] Delye, C.; Michel, S.; Berard, A.; Chauvel, B.; Brunel, D.; Guillemin, J.P.; Dessaint, F.; Le Corre, V. Geographical variation in resistance to acetyl-coenzyme A carboxylase-inhibiting herbicides across the range of the arable weed Alopecurus myosuroides (black-grass) (2010), New Phytol., 186, 1005-1017.
[Scaglia 2009] Scaglia, N.; Chisholm, J.W.; Igal, R.A. Inhibition of stearoyl-CoA desaturase-1 inactivates acetyl-CoA carboxylase and impairs proliferation in cancer cells: role of AMPK (2009), PLoS ONE, 4, e6812.
[Chonan 2010] Chonan, T.; Tanaka, H.; Yamamoto, D.; Yashiro, M.; Oi, T.; Wakasugi, D.; Ohoka-Sugita, A.; Io, F.; Koretsune, H.; Hiratate, A. Design and synthesis of disubstituted (4-piperidinyl)-piperazine derivatives as potent acetyl-CoA carboxylase inhibitors (2010), Bioorg. Med. Chem. Lett., 20, 3965-3968.
[Chonan 2011] Chonan, T.; Wakasugi, D.; Yamamoto, D.; Yashiro, M.; Oi, T.; Tanaka, H.; Ohoka-Sugita, A.; Io, F.; Koretsune, H.; Hiratate, A. Discovery of novel (4-piperidinyl)-piperazines as potent and orally active acetyl-CoA carboxylase 1/2 non-selective inhibitors: F-Boc and triF-Boc groups are acid-stable bioisosteres for the Boc group (2011), Bioorg. Med. Chem., 19, 1580-1593.
[Bengtsson 2011] Bengtsson, C.; Blaho, S.; Saitton, D.B.; Brickmann, K.; Broddefalk, J.; Davidsson, O.; Drmota, T.; Folmer, R.; Hallberg, K.; Hallen, S.; et al. Design of small molecule inhibitors of acetyl-CoA carboxylase 1 and 2 showing reduction of hepatic malonyl-CoA levels in vivo in obese Zucker rats (2011), Bioorg. Med. Chem., 19, 3039-3053.
[Keil 2010] Keil, S.; Mueller, M.; Zoller, G.; Haschke, G.; Schroeter, K.; Glien, M.; Ruf, S.; Focken, I.; Herling, A.W.; Schmoll, D. Identification and synthesis of novel inhibitors of acetyl-CoA carboxylase with in vitro and in vivo efficacy on fat oxidation (2010), J. Med. Chem., 53, 8679-8687.
[Spencer 2011] Spencer, C.M.; Schafer, X.L.; Moorman, N.J.; Munger, J. Human cytomegalovirus induces the activity and expression of acetyl-coenzyme A carboxylase, a fatty acid biosynthetic enzyme whose inhibition attenuates viral replication (2011), J. Virol., 85, 5814-5824.
[Vigueira 2011] Vigueira, P.A.; Paul, K.S. Requirement for acetyl-CoA carboxylase in Trypanosoma brucei is dependent upon the growth environment (2011), Mol. Microbiol., 80, 117-132.
[Li 2011] Li, X.; Ilarslan, H.; Brachova, L.; Qian, H.R.; Li, L.; Che, P.; Wurtele, E.S.; Nikolau, B.J. Reverse-genetic analysis of the two biotin-containing subunit genes of the heteromeric acetyl-coenzyme A carboxylase in Arabidopsis indicates a unidirectional functional redundancy (2011), Plant Physiol., 155, 293-314.
[Bourrellier 2010] Bourrellier, A.; Valot, B.; Guillot, A.; Ambard-Bretteville, F.; Vidal, J.; Hodges, M. Chloroplast acetyl-CoA carboxylase activity is 2-oxoglutarate-regulated by interaction of PII with the biotin carboxyl carrier subunit (2010), Proc. Natl. Acad. Sci. USA, 107, 502-507.
[Hwang 2014] Hwang, I.W.; Makishima, Y.; Kato, T.; Park, S.; Terzic, A.; Park, E.Y. Human acetyl-CoA carboxylase 2 expressed in silkworm Bombyx mori exhibits posttranslational biotinylation and phosphorylation (2014), Appl. Microbiol. Biotechnol., 98, 8201-8209 .
[Monteuuis 2017] Monteuuis, G.; Suomi, F.; Keraetaer, J.M.; Masud, A.J.; Kastaniotis, A.J. A conserved mammalian mitochondrial isoform of acetyl-CoA carboxylase ACC1 provides the malonyl-CoA essential for mitochondrial biogenesis in tandem with ACSF3 (2017), Biochem. J., 474, 3783-3797 .
[Glatzel 2018] Glatzel, D.K.; Koeberle, A.; Pein, H.; Loeser, K.; Stark, A.; Keksel, N.; Werz, O.; Mueller, R.; Bischoff, I.; Fuerst, R. Acetyl-CoA carboxylase 1 regulates endothelial cell migration by shifting the phospholipid composition (2018), J. Lipid Res., 59, 298-311 .
[Haq 2017] Haq, S.; Bachvaroff, T.; Place, A. Characterization of acetyl-CoA carboxylases in the basal dinoflagellate Amphidinium carterae (2017), Mar. Drugs, 15, e149 .